Latent-transforming growth factor beta-binding protein 1 (gene LTBP1, UniProt Q8CG19, HMDBP14459); also called LTBP-1, Transforming growth factor beta-1-binding protein 1, TGF-beta1-BP-1

Organism: Mus musculus
Specific function: Key regulator of transforming growth factor beta (TGFB1, TGFB2 and TGFB3) that controls TGF-beta activation by maintaining it in a latent state during storage in extracellular space. Associates specifically via disulfide bonds with the Latency-associated peptide (LAP), which is the regulatory chain of TGF-beta, and regulates integrin-dependent activation of TGF-beta. Outcompeted by LRRC32/GARP for binding to LAP regulatory chain of TGF-beta.
Domains: EGF_CA (PF07645), TB (PF00683), cEGF (PF12662)

Pathways:
TGF-beta signaling pathway (map04350)

Associated metabolites:
TGF-beta

Gene Ontology:
Biological process: coronary vasculature development; aorta development; positive regulation of collagen biosynthetic process; transforming growth factor beta receptor signaling pathway; regulation of transforming growth factor beta activation; sequestering of TGFbeta in extracellular matrix; ventricular septum development
Cellular component: collagen-containing extracellular matrix; large latent transforming growth factor-beta complex; perinuclear region of cytoplasm; dendrite; microfibril; cytoplasm; mitochondrion; extracellular region; neuronal cell body; extracellular matrix; protein-containing complex
Molecular function: transforming growth factor beta binding; microfibril binding; calcium ion binding

References:
PMID 15489334, PMID 16141072, PMID 21183079, PMID 19468303, PMID 12711388, PMID 12711389, PMID 10743502